Pathway figure: Negative regulators of necroptosis
Paper: Post-translational control of RIPK3 and MLKL mediated necroptotic cell death. James M. Murphy, et al. F1000Res. 2015;4:F1000 Faculty Rev-1297. PMC4851234, F2
Automatic matches of the figure's words to Homo sapiens gene names (unchecked): TNF, TRADD, RIPK1, XIAP, TRAF2, RIPK3, PPM1B, MLKL

Caption: Negative regulation at the levels of RIPK1, RIPK3 and MLKL have been reported to attenuate necroptotic signalling. Not only is necroptosis by definition a caspase-independent process, but caspase-8 negates cell death, potentially by proteolytically-cleaving CYLD, RIPK1 and RIPK3. Reversible tuning of the pathway is accomplished by introduction or removal of post-translational modifications, including: ubiquitylation of RIPK1 by IAPs; deubiquitylation of RIPK3 on Lys5 by A20; and dephosphorylation of mouse RIPK3 at S231/T232 by Ppm1b. Whether an analogous phosphatase exists to dephosphorylate activated MLKL and inhibit necroptosis is not clear. However, other regulators of MLKL have been proposed, such as TRAF2. It is currently unknown what factors might govern phospho-MLKL assembly into higher order oligomers on the membrane, although a role for additional factors in mediating death is suggested by the lag between MLKL membrane translocation/oligomerisation and cell death . Abbreviations: 4HB, four-helix bundle; CYLD, cylindromatosis; IAP, inhibitor of apoptosis proteins; MLKL, mixed lineage kinase domain-like; RHIM, RIP homotypic interaction motif; RIPK, receptor interacting protein kinase; TNF, tumour necrosis factor; TRADD, TNFR1-associated death domain; TRAF2, TNF receptor associated factor 2.
